ADO
Organism: Homo sapiens
Identifier: Q96SZ5
Protein name: 2-aminoethanethiol dioxygenase

Regulation collected from pathway and interaction resources:
- FOXP3 (Forkhead box protein P3) regulates transcription of ADO [HTRIdb; PMID 20554955]

Intercellular roles and location: extracellular, intracellular, ligand, secreted